MNXR164498: Bacillus subtilis ribonuclease

Reaction: an [RNA]-3'-ribonucleoside-2',3'-cyclophosphate (MNXM727720) + a 3'-half-tRNA molecule with a 5'-OH end (MNXM729271) = RNA (MNXM90337)
Not balanced or not checked.
EC numbers: 4.6.1.22 (Bacillus subtilis ribonuclease)

The same reaction in each source database:
- MetaCyc RXN-19924: a ribonucleic acid => an [RNA]-3'-ribonucleoside-2',3'-cyclophosphate + a 5'-hydroxy-ribonucleotide-3'-[RNA]
